Organism: Homo sapiens
Source: PhosphoSitePlus regulatory sites

Modified sites with a known effect (1):
- S1003 phosphorylation: TKSTIKPsQMSVARI | domain RNase_T | function: molecular association, regulation; ubiquitination; enzymatic activity, induced | process: DNA repair, induced | protein binding: POLR1B (induced); RAD51 (induced) | note: Increase deubiquitination/regulates CtIP deubiquitination | PMID 33097710

Protein: PAN2 (poly(A) specific ribonuclease subunit PAN2)
Protein type: DEUBIQUITINASE; EC 3.1.13.4; Ribonuclease; Ubiquitin-specific protease
UniProt: Q504Q3
